# DHDDS
Organism: Homo sapiens
Identifier: Q86SQ9
Protein name: Dehydrodolichyl diphosphate synthase complex subunit DHDDS

Regulation collected from pathway and interaction resources:
1. Binding partners, no direction known: NPC2 [HPRD, Lit-BM-17, SPIKE; PMID 15110773, 16189514]; NUS1 [HINT, IntAct; PMID 32817466, 33077723, 33961781, 35584224]

Intercellular roles and location: intracellular